L-proline biosynthesis III (from L-ornithine)

Organism: Arabidopsis thaliana
Source: AraCyc PMN 17

Identifier: PWY-3341
Pathway class: L-proline Biosynthesis
References: PMID 8022935, 1384052, 9576796, 8103048, 15032841, 12602867, 14742440

Summary:
Supporting evidence for this pathway in Arabidopsis thaliana col: This pathway is on the list of Ubiquitous Plant Pathways (UPP) that was generated for the COMET project, which includes pathways that are thought to be present in all or most land plants. All UPP pathways are automatically imported into databases regardless of Pathologic predictions. Summary from MetaCyc: In addition to be a major constituent of proteins, proline also acts as an osmotic protectant in bacteria, plants and animals that are under osmotic stress. In Arabidopsis, proline can account for up to 20% of the free amino acid pool after salt stress [PMID 8022935]. There are two alternative routes in proline biosynthesis in higher plants: the ornithine pathway (this pathway) and the glutamate pathway (L-proline biosynthesis I (from L-glutamate)). Both ornithine and glutamate are precursors of proline biosynthesis in microorganisms, plants and mammals. Many research activities have been devoted to understand the relative contributions of the two alternative pathways to the increased proline accumulations under stress. Measurement of free proline content and gene expression and enzyme activity levels from salt-stress treated plants [PMID 9576796] showed that in young Arabidopsis plants, both the ornithine and the glutamate pathways contribute to the increase of proline level during osmotic stress, whereas, in adult plants, only the glutamate pathway plays an important role in proline accumulation. The decreased ornithine aminotransferase (OAT) and increased pyrroline-5-carboxylate synthetase (P5CS) transcripts level in salt-stressed month bean plants suggested that the glutamate pathway is the major contributor in proline accumulation upon osmotic stress [PMID 8103048]. The same study also found that the glutamate pathway is upregulated under nitrogen limitation, whereas, the ornithine pathway is prominent under high nitrogen input. Studies of transcripts level of P5CS and OAT and their correlations with the free proline content in Medicago, however, suggested that both the ornithine and the glutamate pathways contribute to the osmotic stress-induced proline accumulation [PMID 15032841]. Abscisic acid (ABA) and salt stress stimulate proline biosynthesis in plants [PMID 12602867]. On the other hand, phospholipase D (PLD) was shown a negative regulator of proline biosynthesis in Arabidopsis thaliana [PMID 14742440].

Reaction steps:
1. L-ornithine + 2-oxoglutarate <=> L-glutamate + L-glutamate 5-semialdehyde (EC 2.6.1.13; ORNITHINE-GLU-AMINOTRANSFERASE-RXN)
   no enzyme is linked to this step in the database
2. L-glutamate 5-semialdehyde <=> H+ + H2O + (S)-1-pyrroline-5-carboxylate (SPONTPRO-RXN; spontaneous)
3. (S)-1-pyrroline-5-carboxylate + NAD(P)H + 2 H+ => L-proline + NAD(P)+ (EC 1.5.1.2; PYRROLINECARBREDUCT-RXN)
   enzyme: pyrroline-5-carboxylate reductase, encoded by P5C1 (AT5G14800); evidence: PMID 8022935. Note: The Arabidopsis P5C1 gene was expressed in an E. coli Pro auxotroph, ATCC No. 33475, that lacks a functional P5C reductase. It was shown to complement this strain and therefore encodes a functional pyrroline-5-carboxylate (P5C) reductase [PMID 8022935].

Genes (3): P5CR, DELTA-OAT, P5CS2
